SEW2871
Homo sapiens, Comparative Toxicogenomics Database, MeSH C503964

Effects on cell and tissue processes:
- SEW2871 inhibits the reaction [1-Methyl-4-phenylpyridinium results in increased cell death], in Dopaminergic Neurons, Cell Line, Tumor (PMID 24399507)
